Text mining of the figure suggests these Homo sapiens genes: JAK2, TYK2, JAK3, STAT4, STAT1, STAT3, JAK1, STAT2, STAT5A, STAT5B, STAT6

Caption: IFN-γR partitioned diffusion at the plasma membrane. At steady-state, IFN-γR is dynamically diffusing within plasma membrane sphingolipid/cholesterol nanodomains that are necessary for receptor subunits and associated JAK kinase conformational changes induced by IFN-γ binding. These molecular rearrangements lead to signal transduction. On the contrary, excess galectins (Gal1 & Gal3) binding on IFN-γR2 subunit caused by the gain of glycosylation mutation (T168N) or by increased extracellular galectin concentration, segregates IFN-γR complex in actin nanodomains, which prevents JAK/STAT signaling pathway activation.
Paper: Receptor lipid nanodomain partitioning and signaling. Christophe Lamaze, et al. Cell Cycle. 2017;16(3):237-238. PMC5345184, F1
Pathway figure: IFNGR partitioned diffusion at the plasma membrane
